PURB: innate immunity interactions
Curated in InnateDB. Organism: Homo sapiens.

- BMI1 interacts with PURB (physical association). coimmunoprecipitation, epithelial cell, prostate gland, PMID 24457600; affinity chromatography technology, PMID 24457600
- RNF2 interacts with PURB (physical association). coimmunoprecipitation, epithelial cell, prostate gland, PMID 24457600; affinity chromatography technology, PMID 24457600